Pathway figure: Genetic basis of pneumococcal and staphylococcal infections: inborn errors of human TLR and IL-1R immunity
Paper: The genetic basis of pneumococcal and staphylococcal infections: inborn errors of human TLR and IL-1R immunity. Bertrand Boisson. Hum Genet. ;139(6-7):981-991. PMC7275878, F1
Candidate Homo sapiens genes, from OCR of the figure and alias matching: TLR6, TLR1, TLR10, TLR5, MYD88, TLR7, TLR9, IRAK3, IRAK1, TRAF6, TLR2, TIRAP, SHARPIN, IL1B

Caption: TIR domain–containing proteins in the TLR/IL-1R pathways. Activated TLRs and IL-1Rs recruit specific combinations of TIR-containing proteins. MyD88 is an essential protein that activates the canonical pathway. TIRAP and TRAM, another TIR-containing protein, act as specific co-adaptors of TIR complexes. Specific TIR complexes activate specific kinase complexes (IRAKs), leading to the expression of specific genes via the action of the NF-κB and AP1 transcription factors. Abbreviations: IRAK, IL-1R-associated kinase; TIR, Toll-IL-1 receptor; TIRAP, TIR domain-containing adaptor protein; TLR, Toll-like receptor; TRAF, TNF receptor-associated factor; MyD88, myeloid differentiation primary response 88; NEMO, NF-κB essential modulator; NF-κB, nuclear factor kappa light chain-enhancer of activated B cells. Gene deficiencies are highlighted in green, blue, pink, and gray.
